A KEGG ortholog group

Reactions catalysed:
  D-Galactaro-1,5-lactone <=> D-Galactaro-1,4-lactone (R10846)

Pathways:
  Ascorbate and aldarate metabolism (map00053)
  Metabolic pathways (map01100)

Functional classification:
  Enzymes > 5. Isomerases > 5.4  Intramolecular transferases > 5.4.1  Transferring acyl groups > 5.4.1.4  this ortholog

This ortholog is D-galactarolactone isomerase.
KEGG ortholog K18982
Symbol: gli
EC: 5.4.1.4

Cross-references:
  COG: COG3618

References:
  Bouvier JT et al. Galactaro delta-lactone isomerase: lactone isomerization by a member of the amidohydrolase superfamily. Biochemistry 53:614-6 (2014) doi:10.1021/bi5000492
